Curated chemical-gene interactions, Comparative Toxicogenomics Database
Organism: Homo sapiens

The compound results in decreased expression of mRNA:
- COL7A1, FGFR2, FMOD, ITGA6, TGFB3, TGFBR3, TNC, VTN (PMID 19114084)
- ACE2 (PMID 32808185)

The compound results in increased expression of mRNA:
- BGN, COL1A1, FGF2, ITGA5, TGFBR1, TGFBR2 (PMID 19114084)
- TMPRSS2 (PMID 32808185)

The compound results in decreased activity of protein:
- AKR1C1, AKR1C2, AKR1C3, AKR1C4 (PMID 11995921)

The compound binds to protein:
- ALB (PMID 10506189)

The compound affects the activity of protein:
- GABRA1 (PMID 15864560)

Interactions in context:
- the compound inhibits the reaction [Adenosine-5'-(N-ethylcarboxamide) results in increased expression of CXCL8 mRNA] (PMID 23266380)
- the compound inhibits the reaction [Adenosine-5'-(N-ethylcarboxamide) results in increased expression of CXCL8 protein] (PMID 23266380)
- CYP2C19 protein affects the metabolism of the compound (PMID 15286053, 15801540)
- CYP2C19 protein results in increased metabolism of the compound (PMID 12464242)
- CYP3A4 protein affects the metabolism of the compound (PMID 16048486)
- CYP3A4 protein results in increased metabolism of the compound (PMID 18846481)
- the compound inhibits the reaction [CYP3A4 protein results in increased oxidation of 7-benzyloxy-4-trifluoromethylcoumarin] (PMID 19299527)
- the compound promotes the reaction [NR1I2 protein results in increased expression of CYP3A4 mRNA] (PMID 21402137)
- N-Methyl-3,4-methylenedioxyamphetamine inhibits the reaction [the compound promotes the reaction [NR1I2 protein results in increased expression of CYP3A4 mRNA]] (PMID 21402137)
- the compound promotes the reaction [gamma-Aminobutyric Acid results in increased activity of [GABRA1 protein binds to GABRB2 protein binds to GABRG2 protein]] (PMID 26344803)
- the compound results in increased activity of [GABRA1 protein binds to GABRB1 binds to GABRG2 protein alternative form] (PMID 29038840)
- the compound results in increased activity of [GABRA1 protein binds to GABRB2 binds to GABRG2 protein alternative form] (PMID 29038840)
- the compound results in increased activity of [GABRA1 protein binds to GABRB3 binds to GABRG2 protein alternative form] (PMID 29038840)
- the compound results in increased activity of [GABRA2 protein binds to GABRB2 binds to GABRG2 protein alternative form] (PMID 29038840)
- the compound results in increased activity of [GABRA2 protein binds to GABRB3 binds to GABRG2 protein alternative form] (PMID 29038840)
- the compound promotes the reaction [gamma-Aminobutyric Acid results in increased activity of GABRG2 protein] (PMID 10797553)
- GABRG2 protein affects the susceptibility to the compound (PMID 10797553)
- the compound promotes the reaction [gamma-Aminobutyric Acid results in increased activity of GABRR1 protein mutant form] (PMID 24078264)
- the compound inhibits the reaction [lipopolysaccharide, Escherichia coli O111 B4 results in increased localization of and results in increased activity of NFKB1 protein] (PMID 10700573)
- the compound inhibits the reaction [lipopolysaccharide, Escherichia coli O111 B4 results in increased localization of and results in increased activity of RELA protein] (PMID 10700573)
- the compound inhibits the reaction [SLC22A2 protein results in increased uptake of 4-(4-dimethylaminostyryl)-1-methylpyridinium] (PMID 21599003)
- the compound inhibits the reaction [SLC22A6 protein results in increased uptake of p-Aminohippuric Acid] (PMID 21561794)
- the compound inhibits the reaction [SLC2A1 protein results in increased transport of Glucose] (PMID 18455367)

Effects on cell and tissue processes:
- the compound affects the reaction [hypericin results in increased apoptotic process], in Neuroglia, Cell Line, Tumor (PMID 16059654)
- the compound promotes the reaction [hypericin results in increased apoptotic process], in Neuroglia, Tumor Cells, Cultured (PMID 16059654)
- the compound results in increased cell chemotaxis, in Monocytes, Cells, Cultured (PMID 2994216)
- the compound affects cell population proliferation, in Neuroglia, Cell Line, Tumor (PMID 16059654)
- the compound results in decreased cell population proliferation, in Neuroglia, Tumor Cells, Cultured (PMID 16059654)
- the compound results in increased negative regulation of transmission of nerve impulse, in Muscle, Skeletal (PMID 14729239)
- the compound results in decreased regulation of blood pressure, in Cardiovascular System (PMID 14729239)
- the compound affects regulation of heart rate, in Heart (PMID 1206211, 7189484)
- the compound affects regulation of heart rate, in Fetus, Heart (PMID 1206211)
- the compound results in increased regulation of heart rate, in Heart (PMID 9101342)
- the compound affects temperature homeostasis (PMID 19767791)

Compound: Diazepam (MeSH D003975)
